Relations of Homo sapiens LIN9 in PhosphoSitePlus, through Pathway Commons

LIN9 has its phosphorylation controlled by CDK3 [PMID 18669648, 19413330, 21498570, 22617229, 23186163, 23911959 and 4 more].